Possible Homo sapiens genes, matched automatically to the figure's text: SMAD3, SMAD4, SMAD2, SMAD7, ILK

Caption: Schematic diagram of the TGF-β signaling. (Left) The canonical (Smad) signaling involves the TGF-β-Receptor, which phosphorylates R-Smads (Smad2 and 3). Smad2/3 bind to Smad4, translocate to the nucleus and activate, among others, genes that directly regulate EMT. Smad7, negatively controls the TGF-β signaling by inhibiting R-Smads phosphorylation, by competing directly with Smad2 and 3 for the TGF-β-Receptor binding. (Right) The non-canonical (non-Smad) TGF-β signaling pathway starts from the TGF-β-Receptor and mediates the induction of EMT through the activation of several kinases.
Paper: The Epithelial-to-Mesenchymal Transition as a Possible Therapeutic Target in Fibrotic Disorders. Jacopo Di Gregorio, et al. Front Cell Dev Biol. 2020;8:607483. PMC7779530, F2
Pathway figure: TGFB signaling
